Pathway figure: Proposed TLR 2, 5, 8 signaling pathway
Paper: Transcriptome analysis of Aeromonas hydrophila infected hybrid sturgeon (Huso dauricus×Acipenser schrenckii). Nan Jiang, et al. Sci Rep. 2018;8:17925. PMC6298973, F8
Possible Homo sapiens genes, matched automatically to the figure's text: TIRAP, IRAK1, IRAK4, TRAF6, TAB2, TAB1, IRF7, MYD88

Caption: Proposed TLR 2, 5, 8 signaling pathway. The proposed TLR signal pathway of sturgeon was constructed based on knowledge of TLR signaling in teleost fish. However, most interactions have to be confirmed experimentally.
